HEL2
Saccharomyces cerevisiae S288C, Gene Ontology annotations (SGD)

Regulator gene: S000002674, E3 ubiquitin-protein ligase HEL2

Targets (6):
- HHF1 (S000000213), histone H4: target of ubiquitin protein ligase activity, direct assay, PMID 22570702
- HHF2 (S000004975), histone H4: target of ubiquitin protein ligase activity, direct assay, PMID 22570702
- RPS20 (P38701), 40S ribosomal protein uS10 RPS20: target of ubiquitin protein ligase activity, direct assay, during or as part of ribosome-associated ubiquitin-dependent protein catabolic process, PMID 28757607; target of ubiquitin protein ligase activity, mutant phenotype, during or as part of ribosome-associated ubiquitin-dependent protein catabolic process, PMID 28757607; target of ubiquitin protein ligase activity, direct assay, during or as part of rescue of stalled cytosolic ribosome, PMID 30609991; target of ubiquitin protein ligase activity, direct assay, during or as part of protein K63-linked ubiquitination, rescue of stalled cytosolic ribosome, PMID 31819057
- RPS3 (P05750), 40S ribosomal protein uS3 RPS3: target of ubiquitin protein ligase activity, mutant phenotype, during or as part of ribosome-associated ubiquitin-dependent protein catabolic process, PMID 28757607; target of ubiquitin protein ligase activity, direct assay, PMID 28943311; target of ubiquitin protein ligase activity, direct assay, during or as part of nonfunctional rRNA decay, PMID 30718516; target of ubiquitin protein ligase activity, direct assay, during or as part of protein K63-linked ubiquitination, nonfunctional rRNA decay, PMID 30893611; target of ubiquitin protein ligase activity, direct assay, during or as part of protein K63-linked ubiquitination, rescue of stalled cytosolic ribosome, PMID 31819057
- RPS7B (P48164), 40S ribosomal protein eS7 RPS7B: target of ubiquitin protein ligase activity, direct assay, during or as part of protein K63-linked ubiquitination, PMID 30609991
- RPS7A (P26786), 40S ribosomal protein eS7 RPS7A: target of ubiquitin protein ligase activity, direct assay, during or as part of protein K63-linked ubiquitination, PMID 30609991
